Organism: Brucella canis (strain ATCC 23365 / NCTC 10854 / RM-666)

Sub-pathway: D-glyceraldehyde 3-phosphate and beta-D-fructose 6-phosphate from D-ribose 5-phosphate and D-xylulose 5-phosphate (non-oxidative stage)
Step 2 of 3: Transaldolase, gene tal (BCAN_A1843), UniProt A9M843, EC 2.2.1.2
  D-sedoheptulose 7-phosphate + D-glyceraldehyde 3-phosphate = D-erythrose 4-phosphate + beta-D-fructose 6-phosphate [RHEA:17053]
  Location: Cytoplasm
  Evidence for the pathway: by sequence model

Pathway: pentose phosphate pathway (carbohydrate degradation) in Brucella canis (strain ATCC 23365 / NCTC 10854 / RM-666).
